A mathematical model

Component parameters
  epi = 1
  R = 8314
  Frdy = 96485
  Temp = 310
  FoRT = Frdy / (R * Temp)
  Cmem = 1.381e-10
  Qpow = (Temp - 310) / 10
  cellLength = 100
  cellRadius = 10.25
  junctionLength = 0.16
  junctionRadius = 0.015
  distSLcyto = 0.45
  distJuncSL = 0.5
  DcaJuncSL = 1.64e-06
  DcaSLcyto = 1.22e-06
  DnaJuncSL = 1.09e-05
  DnaSLcyto = 1.79e-05
  Vcell = pi * cellRadius^2 * cellLength * 1e-15
  Vmyo = 0.65 * Vcell
  Vsr = 0.035 * Vcell
  Vsl = 0.02 * Vcell
  Vjunc = 0.0539 * 0.01 * Vcell
  SAjunc = 20150 * pi * 2 * junctionLength * junctionRadius
  SAsl = pi * 2 * cellRadius * cellLength
  J_ca_juncsl = 8.2413e-13
  J_ca_slmyo = 3.2743e-12
  J_na_juncsl = 1.8313e-14
  J_na_slmyo = 1.6386e-12
  Fjunc = 0.11
  Fsl = 1 - Fjunc
  Fjunc_CaL = 0.9
  Fsl_CaL = 1 - Fjunc_CaL
  Cli = 15
  Clo = 150
  Ko = 5.4
  Nao = 140
  Cao = 1.8
  Mgi = 1
  ena_junc = 1 / FoRT * ln(Nao / Na_j)
  ena_sl = 1 / FoRT * ln(Nao / Na_sl)
  ek = 1 / FoRT * ln(Ko / K_i)
  eca_junc = 1 / FoRT / 2 * ln(Cao / Ca_j)
  eca_sl = 1 / FoRT / 2 * ln(Cao / Ca_sl)
  ecl = 1 / FoRT * ln(Cli / Clo)
  GNa = 23
  GNaB = 0.000597
  IbarNaK = 1 * 1.8
  KmNaip = 11
  KmKo = 1.5
  Q10NaK = 1.63
  Q10KmNai = 1.39
  pNaK = 0.01833
  gkp = 2 * 0.001
  GClCa = 0.5 * 0.109625
  GClB = 1 * 0.009
  KdClCa = 0.1
  pNa = 0.5 * 1.5e-08
  pCa = 0.5 * 0.00054
  pK = 0.5 * 2.7e-07
  Q10CaL = 1.8
  IbarNCX = 1 * 4.5
  KmCai = 0.00359
  KmCao = 1.3
  KmNai = 12.29
  KmNao = 87.5
  ksat = 0.32
  nu = 0.27
  Kdact = 0.00015
  Q10NCX = 1.57
  IbarSLCaP = 0.0673
  KmPCa = 0.0005
  GCaB = 0.0005513
  Q10SLCaP = 2.35
  Q10SRCaP = 2.6
  Vmax_SRCaP = 0.0053114
  Kmf = 0.000246
  Kmr = 1.7
  hillSRCaP = 1.787
  ks = 25
  koCa = 10
  kom = 0.06
  kiCa = 0.5
  kim = 0.005
  ec50SR = 0.45
  Bmax_Naj = 7.561
  Bmax_Nasl = 1.65
  koff_na = 0.001
  kon_na = 0.0001
  Bmax_TnClow = 0.07
  koff_tncl = 0.0196
  kon_tncl = 32.7
  Bmax_TnChigh = 0.14
  koff_tnchca = 3.2e-05
  kon_tnchca = 2.37
  koff_tnchmg = 0.00333
  kon_tnchmg = 0.003
  Bmax_CaM = 0.024
  koff_cam = 0.238
  kon_cam = 34
  Bmax_myosin = 0.14
  koff_myoca = 0.00046
  kon_myoca = 13.8
  koff_myomg = 5.7e-05
  kon_myomg = 0.0157
  Bmax_SR = 19 * 0.0009
  koff_sr = 0.06
  kon_sr = 100
  Bmax_SLlowsl = 0.0374 * Vmyo / Vsl
  Bmax_SLlowj = 0.0046 * Vmyo / Vjunc * 0.1
  koff_sll = 1.3
  kon_sll = 100
  Bmax_SLhighsl = 0.0134 * Vmyo / Vsl
  Bmax_SLhighj = 0.00165 * Vmyo / Vjunc * 0.1
  koff_slh = 0.03
  kon_slh = 100
  Bmax_Csqn = 0.14 * Vmyo / Vsr
  koff_csqn = 65
  kon_csqn = 100
Component I_Na
  values: m = 0.00140563, h = 0.9867, j = 0.991562
  mss = 1 / (1 + exp((-(56.86 + V_m)) / 9.03))^2
  taum = 0.1292 * exp(-((V_m + 45.79) / 15.54)^2) + 0.06487 * exp(-((V_m - 4.823) / 51.12)^2)
  ah = {0 if V_m >= -40; otherwise 0.057 * exp((-(V_m + 80)) / 6.8)}
  bh = {0.77 / (0.13 * (1 + exp((-(V_m + 10.66)) / 11.1))) if V_m >= -40; otherwise 2.7 * exp(0.079 * V_m) + 310000 * exp(0.3485 * V_m)}
  tauh = 1 / (ah + bh)
  hss = 1 / (1 + exp((V_m + 71.55) / 7.43))^2
  aj = {0 if V_m >= -40; otherwise ((-25428) * exp(0.2444 * V_m) - 6.948e-06 * exp((-0.04391) * V_m)) * (V_m + 37.78) / (1 + exp(0.311 * (V_m + 79.23)))}
  bj = {0.6 * exp(0.057 * V_m) / (1 + exp((-0.1) * (V_m + 32))) if V_m >= -40; otherwise 0.02424 * exp((-0.01052) * V_m) / (1 + exp((-0.1378) * (V_m + 40.14)))}
  tauj = 1 / (aj + bj)
  jss = 1 / (1 + exp((V_m + 71.55) / 7.43))^2
  d(m)/dtime = (mss - m) / taum
  d(h)/dtime = (hss - h) / tauh
  d(j)/dtime = (jss - j) / tauj
  I_Na_junc = Fjunc * GNa * m^3 * h * j * (V_m - ena_junc)
  I_Na_sl = Fsl * GNa * m^3 * h * j * (V_m - ena_sl)
  I_Na = I_Na_junc + I_Na_sl
Component I_NaBK
  I_nabk_junc = Fjunc * GNaB * (V_m - ena_junc)
  I_nabk_sl = Fsl * GNaB * (V_m - ena_sl)
  I_nabk = I_nabk_junc + I_nabk_sl
Component I_NaK
  sigma = (exp(Nao / 67.3) - 1) / 7
  fnak = 1 / (1 + 0.1245 * exp((-0.1) * V_m * FoRT) + 0.0365 * sigma * exp((-V_m) * FoRT))
  I_nak_junc = Fjunc * IbarNaK * fnak * Ko / (1 + (KmNaip / Na_j)^4) / (Ko + KmKo)
  I_nak_sl = Fsl * IbarNaK * fnak * Ko / (1 + (KmNaip / Na_sl)^4) / (Ko + KmKo)
  I_nak = I_nak_junc + I_nak_sl
Component I_Kr
  values: x_kr = 0.00864139
  gkr = 0.035 * sqrt(Ko / 5.4)
  xrss = 1 / (1 + exp((-(V_m + 10)) / 5))
  tauxr = 550 / (1 + exp((-22 - V_m) / 9)) * 6 / (1 + exp((V_m - (-11)) / 9)) + 230 / (1 + exp((V_m - (-40)) / 20))
  d(x_kr)/dtime = (xrss - x_kr) / tauxr
  rkr = 1 / (1 + exp((V_m + 74) / 24))
  I_kr = gkr * x_kr * rkr * (V_m - ek)
Component I_Kp
  kp_kp = 1 / (1 + exp(7.488 - V_m / 5.98))
  I_kp_junc = Fjunc * gkp * kp_kp * (V_m - ek)
  I_kp_sl = Fsl * gkp * kp_kp * (V_m - ek)
  I_kp = I_kp_junc + I_kp_sl
Component I_Ks
  values: x_ks = 0.00541203
  eks = 1 / FoRT * ln((Ko + pNaK * Nao) / (K_i + pNaK * Na_i))
  gks_junc = 0.0035
  gks_sl = 0.0035
  xsss = 1 / (1 + exp((-(V_m + 3.8)) / 14.25))
  tauxs = 990.1 / (1 + exp((-(V_m + 2.436)) / 14.12))
  d(x_ks)/dtime = (xsss - x_ks) / tauxs
  I_ks_junc = Fjunc * gks_junc * x_ks^2 * (V_m - eks)
  I_ks_sl = Fsl * gks_sl * x_ks^2 * (V_m - eks)
  I_ks = I_ks_junc + I_ks_sl
Component I_to
  values: x_to_s = 0.00405157, y_to_s = 0.994551, x_to_f = 0.00405157, y_to_f = 0.994551
  GtoSlow = {1 * 0.13 * 0.12 if epi = 1; otherwise 0.13 * 0.3 * 0.964}
  GtoFast = {1 * 0.13 * 0.88 if epi = 1; otherwise 0.13 * 0.3 * 0.036}
  xtoss = 1 / (1 + exp((-(V_m - 19)) / 13))
  ytoss = 1 / (1 + exp((V_m + 19.5) / 5))
  tauxtos = 9 / (1 + exp((V_m + 3) / 15)) + 0.5
  tauytos = 800 / (1 + exp((V_m + 60) / 10)) + 30
  d(x_to_s)/dtime = (xtoss - x_to_s) / tauxtos
  d(y_to_s)/dtime = (ytoss - y_to_s) / tauytos
  I_tos = GtoSlow * x_to_s * y_to_s * (V_m - ek)
  tauxtof = 8.5 * exp(-((V_m + 45) / 50)^2) + 0.5
  tauytof = 85 * exp((-(V_m + 40)^2) / 220) + 7
  d(x_to_f)/dtime = (xtoss - x_to_f) / tauxtof
  d(y_to_f)/dtime = (ytoss - y_to_f) / tauytof
  I_tof = GtoFast * x_to_f * y_to_f * (V_m - ek)
  I_to = I_tos + I_tof
Component I_Ki
  aki = 1.02 / (1 + exp(0.2385 * (V_m - ek - 59.215)))
  bki = (0.49124 * exp(0.08032 * (V_m + 5.476 - ek)) + exp(0.06175 * (V_m - ek - 594.31))) / (1 + exp((-0.5143) * (V_m - ek + 4.753)))
  kiss = aki / (aki + bki)
  I_ki = 1 * 0.35 * sqrt(Ko / 5.4) * kiss * (V_m - ek)
Component I_ClCa
  I_ClCa_junc = Fjunc * GClCa / (1 + KdClCa / Ca_j) * (V_m - ecl)
  I_ClCa_sl = Fsl * GClCa / (1 + KdClCa / Ca_sl) * (V_m - ecl)
  I_ClCa = I_ClCa_junc + I_ClCa_sl
  I_Clbk = GClB * (V_m - ecl)
Component I_Ca
  values: d = 7.17566e-06, f = 1.00068, f_Ca_Bj = 0.0242199, f_Ca_Bsl = 0.0145261
  fss = 1 / (1 + exp((V_m + 35) / 9)) + 0.6 / (1 + exp((50 - V_m) / 20))
  dss = 1 / (1 + exp((-(V_m + 5)) / 6))
  taud = 1 * dss * (1 - exp((-(V_m + 5)) / 6)) / (0.035 * (V_m + 5))
  tauf = 1 / (0.0197 * exp(-(0.0337 * (V_m + 14.5))^2) + 0.02)
  d(d)/dtime = (dss - d) / taud
  d(f)/dtime = (fss - f) / tauf
  d(f_Ca_Bj)/dtime = 1.7 * Ca_j / 1 * (1 - f_Ca_Bj) - 0.0119 * f_Ca_Bj
  d(f_Ca_Bsl)/dtime = 1.7 * Ca_sl / 1 * (1 - f_Ca_Bsl) - 0.0119 * f_Ca_Bsl
  fcaCaMSL = 0
  fcaCaj = 0
  ibarca_j = pCa * 4 * V_m * Frdy * FoRT * (0.341 * Ca_j * exp(2 * V_m * FoRT) - 0.341 * Cao) / (exp(2 * V_m * FoRT) - 1)
  ibarca_sl = pCa * 4 * V_m * Frdy * FoRT * (0.341 * Ca_sl * exp(2 * V_m * FoRT) - 0.341 * Cao) / (exp(2 * V_m * FoRT) - 1)
  ibark = pK * V_m * Frdy * FoRT * (0.75 * K_i * exp(V_m * FoRT) - 0.75 * Ko) / (exp(V_m * FoRT) - 1)
  ibarna_j = pNa * V_m * Frdy * FoRT * (0.75 * Na_j * exp(V_m * FoRT) - 0.75 * Nao) / (exp(V_m * FoRT) - 1)
  ibarna_sl = pNa * V_m * Frdy * FoRT * (0.75 * Na_sl * exp(V_m * FoRT) - 0.75 * Nao) / (exp(V_m * FoRT) - 1)
  I_Ca_junc = Fjunc_CaL * ibarca_j * d * f * (1 - f_Ca_Bj + fcaCaj) * Q10CaL^Qpow * 0.45 * 1
  I_Ca_sl = Fsl_CaL * ibarca_sl * d * f * (1 - f_Ca_Bsl + fcaCaMSL) * Q10CaL^Qpow * 0.45 * 1
  I_Ca = I_Ca_junc + I_Ca_sl
  I_CaK = ibark * d * f * (Fjunc_CaL * (fcaCaj + 1 - f_Ca_Bj) + Fsl_CaL * (fcaCaMSL + 1 - f_Ca_Bsl)) * Q10CaL^Qpow * 0.45 * 1
  I_CaNa_junc = Fjunc_CaL * ibarna_j * d * f * (1 - f_Ca_Bj + fcaCaj) * Q10CaL^Qpow * 0.45 * 1
  I_CaNa_sl = Fsl_CaL * ibarna_sl * d * f * (1 - f_Ca_Bsl + fcaCaMSL) * Q10CaL^Qpow * 0.45 * 1
  I_CaNa = I_CaNa_junc + I_CaNa_sl
  I_Catot = I_Ca + I_CaK + I_CaNa
Component I_NCX
  Ka_junc = 1 / (1 + (Kdact / Ca_j)^2)
  Ka_sl = 1 / (1 + (Kdact / Ca_sl)^2)
  s1_junc = exp(nu * V_m * FoRT) * Na_j^3 * Cao
  s1_sl = exp(nu * V_m * FoRT) * Na_sl^3 * Cao
  s2_junc = exp((nu - 1) * V_m * FoRT) * Nao^3 * Ca_j
  s3_junc = KmCai * Nao^3 * (1 + (Na_j / KmNai)^3) + KmNao^3 * Ca_j * (1 + Ca_j / KmCai) + KmCao * Na_j^3 + Na_j^3 * Cao + Nao^3 * Ca_j
  s2_sl = exp((nu - 1) * V_m * FoRT) * Nao^3 * Ca_sl
  s3_sl = KmCai * Nao^3 * (1 + (Na_sl / KmNai)^3) + KmNao^3 * Ca_sl * (1 + Ca_sl / KmCai) + KmCao * Na_sl^3 + Na_sl^3 * Cao + Nao^3 * Ca_sl
  I_ncx_junc = Fjunc * IbarNCX * Q10NCX^Qpow * Ka_junc * (s1_junc - s2_junc) / s3_junc / (1 + ksat * exp((nu - 1) * V_m * FoRT))
  I_ncx_sl = Fsl * IbarNCX * Q10NCX^Qpow * Ka_sl * (s1_sl - s2_sl) / s3_sl / (1 + ksat * exp((nu - 1) * V_m * FoRT))
  I_ncx = I_ncx_junc + I_ncx_sl
Component I_PCa
  I_pca_junc = Fjunc * Q10SLCaP^Qpow * IbarSLCaP * Ca_j^1.6 / (KmPCa^1.6 + Ca_j^1.6)
  I_pca_sl = Fsl * Q10SLCaP^Qpow * IbarSLCaP * Ca_sl^1.6 / (KmPCa^1.6 + Ca_sl^1.6)
  I_pca = I_pca_junc + I_pca_sl
Component I_CaBK
  I_cabk_junc = Fjunc * GCaB * (V_m - eca_junc)
  I_cabk_sl = Fsl * GCaB * (V_m - eca_sl)
  I_cabk = I_cabk_junc + I_cabk_sl
Component SR_Fluxes
  values: Ry_Rr = 0.888433 mM, Ry_Ro = 8.15663e-07 mM, Ry_Ri = 1.02427e-07 mM
  MaxSR = 15
  MinSR = 1
  kCaSR = MaxSR - (MaxSR - MinSR) / (1 + (ec50SR / Ca_sr)^2.5)
  koSRCa = koCa / kCaSR
  kiSRCa = kiCa * kCaSR
  RI = 1 - Ry_Rr - Ry_Ro - Ry_Ri
  d(Ry_Rr)/dtime = kim * RI - kiSRCa * Ca_j * Ry_Rr - (koSRCa * Ca_j^2 * Ry_Rr - kom * Ry_Ro)
  d(Ry_Ro)/dtime = koSRCa * Ca_j^2 * Ry_Rr - kom * Ry_Ro - (kiSRCa * Ca_j * Ry_Ro - kim * Ry_Ri)
  d(Ry_Ri)/dtime = kiSRCa * Ca_j * Ry_Ro - kim * Ry_Ri - (kom * Ry_Ri - koSRCa * Ca_j^2 * RI)
  J_SRCarel = ks * Ry_Ro / 1 * (Ca_sr - Ca_j)
  J_serca = Q10SRCaP^Qpow * Vmax_SRCaP * ((Ca_i / Kmf)^hillSRCaP - (Ca_sr / Kmr)^hillSRCaP) / (1 + (Ca_i / Kmf)^hillSRCaP + (Ca_sr / Kmr)^hillSRCaP)
  J_SRleak = 5.348e-06 * (Ca_sr - Ca_j)
Component Na_Buffers
  values: Na_Bj = 3.53989 mM, Na_Bsl = 0.772085 mM
  d(Na_Bj)/dtime = dNa_Bj_dt
  dNa_Bj_dt = kon_na * Na_j * (Bmax_Naj - Na_Bj) - koff_na * Na_Bj
  d(Na_Bsl)/dtime = dNa_Bsl_dt
  dNa_Bsl_dt = kon_na * Na_sl * (Bmax_Nasl - Na_Bsl) - koff_na * Na_Bsl
Component Cytosolic_Ca_Buffers
  values: Tn_CL = 0.00877319 mM, Tn_CHc = 0.107828 mM, Tn_CHm = 0.01524 mM, CaM = 0.000291192 mM, Myo_c = 0.00129875 mM, Myo_m = 0.138198 mM, SRB = 0.00214316 mM
  d(Tn_CL)/dtime = kon_tncl * Ca_i * (Bmax_TnClow - Tn_CL) - koff_tncl * Tn_CL
  d(Tn_CHc)/dtime = kon_tnchca * Ca_i * (Bmax_TnChigh - Tn_CHc - Tn_CHm) - koff_tnchca * Tn_CHc
  d(Tn_CHm)/dtime = kon_tnchmg * Mgi * (Bmax_TnChigh - Tn_CHc - Tn_CHm) - koff_tnchmg * Tn_CHm
  d(CaM)/dtime = kon_cam * Ca_i * (Bmax_CaM - CaM) - koff_cam * CaM
  d(Myo_c)/dtime = kon_myoca * Ca_i * (Bmax_myosin - Myo_c - Myo_m) - koff_myoca * Myo_c
  d(Myo_m)/dtime = kon_myomg * Mgi * (Bmax_myosin - Myo_c - Myo_m) - koff_myomg * Myo_m
  d(SRB)/dtime = kon_sr * Ca_i * (Bmax_SR - SRB) - koff_sr * SRB
  J_CaB_cytosol = kon_tncl * Ca_i * (Bmax_TnClow - Tn_CL) - koff_tncl * Tn_CL + kon_tnchca * Ca_i * (Bmax_TnChigh - Tn_CHc - Tn_CHm) - koff_tnchca * Tn_CHc + kon_tnchmg * Mgi * (Bmax_TnChigh - Tn_CHc - Tn_CHm) - koff_tnchmg * Tn_CHm + kon_cam * Ca_i * (Bmax_CaM - CaM) - koff_cam * CaM + kon_myoca * Ca_i * (Bmax_myosin - Myo_c - Myo_m) - koff_myoca * Myo_c + kon_myomg * Mgi * (Bmax_myosin - Myo_c - Myo_m) - koff_myomg * Myo_m + kon_sr * Ca_i * (Bmax_SR - SRB) - koff_sr * SRB
Component Junctional_and_SL_Ca_Buffers
  values: SLL_j = 0.00956636 mM, SLL_sl = 0.111036 mM, SLH_j = 0.00734789 mM, SLH_sl = 0.0729738 mM
  d(SLL_j)/dtime = kon_sll * Ca_j * (Bmax_SLlowj - SLL_j) - koff_sll * SLL_j
  d(SLL_sl)/dtime = kon_sll * Ca_sl * (Bmax_SLlowsl - SLL_sl) - koff_sll * SLL_sl
  d(SLH_j)/dtime = kon_slh * Ca_j * (Bmax_SLhighj - SLH_j) - koff_slh * SLH_j
  d(SLH_sl)/dtime = kon_slh * Ca_sl * (Bmax_SLhighsl - SLH_sl) - koff_slh * SLH_sl
  J_CaB_junction = kon_sll * Ca_j * (Bmax_SLlowj - SLL_j) - koff_sll * SLL_j + kon_slh * Ca_j * (Bmax_SLhighj - SLH_j) - koff_slh * SLH_j
  J_CaB_sl = kon_sll * Ca_sl * (Bmax_SLlowsl - SLL_sl) - koff_sll * SLL_sl + kon_slh * Ca_sl * (Bmax_SLhighsl - SLH_sl) - koff_slh * SLH_sl
Component SR_Ca_Concentrations
  values: Csqn_b = 1.24299 mM, Ca_sr = 0.01 mM
  d(Csqn_b)/dtime = kon_csqn * Ca_sr * (Bmax_Csqn - Csqn_b) - koff_csqn * Csqn_b
  d(Ca_sr)/dtime = J_serca - (J_SRleak * Vmyo / Vsr + J_SRCarel) - (kon_csqn * Ca_sr * (Bmax_Csqn - Csqn_b) - koff_csqn * Csqn_b)
Component Na_Concentrations
  values: Na_j = 9.06 mM, Na_sl = 9.06 mM, Na_i = 9.06 mM
  I_Na_tot_junc = I_Na_junc + I_nabk_junc + 3 * I_ncx_junc + 3 * I_nak_junc + I_CaNa_junc
  I_Na_tot_sl = I_Na_sl + I_nabk_sl + 3 * I_ncx_sl + 3 * I_nak_sl + I_CaNa_sl
  I_Na_tot_sl2 = 3 * I_ncx_sl + 3 * I_nak_sl + I_CaNa_sl
  I_Na_tot_junc2 = 3 * I_ncx_junc + 3 * I_nak_junc + I_CaNa_junc
  d(Na_j)/dtime = (-I_Na_tot_junc) * Cmem / (Vjunc * Frdy) + J_na_juncsl / Vjunc * (Na_sl - Na_j) - dNa_Bj_dt
  d(Na_sl)/dtime = (-I_Na_tot_sl) * Cmem / (Vsl * Frdy) + J_na_juncsl / Vsl * (Na_j - Na_sl) + J_na_slmyo / Vsl * (Na_i - Na_sl) - dNa_Bsl_dt
  d(Na_i)/dtime = J_na_slmyo / Vmyo * (Na_sl - Na_i)
Component K_Concentration
  values: K_i = 120 mM
  I_K_tot = I_to + I_kr + I_ks + I_ki - 2 * I_nak + I_CaK + I_kp
  d(K_i)/dtime = 0
Component Ca_Concentrations
  values: Ca_j = 0.000173748 mM, Ca_sl = 0.000103181 mM, Ca_i = 8.5974e-05 mM
  I_Ca_tot_junc = I_Ca_junc + I_cabk_junc + I_pca_junc - 2 * I_ncx_junc
  I_Ca_tot_sl = I_Ca_sl + I_cabk_sl + I_pca_sl - 2 * I_ncx_sl
  d(Ca_j)/dtime = (-I_Ca_tot_junc) * Cmem / (Vjunc * 2 * Frdy) + J_ca_juncsl / Vjunc * (Ca_sl - Ca_j) - J_CaB_junction + J_SRCarel * Vsr / Vjunc + J_SRleak * Vmyo / Vjunc
  d(Ca_sl)/dtime = (-I_Ca_tot_sl) * Cmem / (Vsl * 2 * Frdy) + J_ca_juncsl / Vsl * (Ca_j - Ca_sl) + J_ca_slmyo / Vsl * (Ca_i - Ca_sl) - J_CaB_sl
  d(Ca_i)/dtime = (-J_serca) * Vsr / Vmyo - J_CaB_cytosol + J_ca_slmyo / Vmyo * (Ca_sl - Ca_i)
Component membrane_potential
  values: V_m = -80.9763 mV
  I_Na_tot = I_Na_tot_junc + I_Na_tot_sl
  I_Cl_tot = I_ClCa + I_Clbk
  I_Ca_tot = I_Ca_tot_junc + I_Ca_tot_sl
  I_tot = I_Na_tot + I_Cl_tot + I_Ca_tot + I_K_tot
  d(V_m)/dtime = -(I_tot - I_app)

This is A novel computational model of the human ventricular action potential and Ca transient (CellML model, repository Simula-SSCP/SSCP_2024_lectures).

Publication: PMID 19835882

This CellML model is part of a CellML 1.1 model, this segment contains all the model equations describing cellular species. It is imported by smaller CellML models which describe different voltage protocols, and does not run as a standalone model. The units are consistent throughout.
ABSTRACT: We have developed a detailed mathematical model for Ca handling and ionic currents in the human ventricular myocyte. Our aims were to: (1) simulate basic excitation-contraction coupling phenomena; (2) use realistic repolarizing K current densities; (3) reach steady-state. The model relies on the framework of the rabbit myocyte model previously developed by our group, with subsarcolemmal and junctional compartments where ion channels sense higher [Ca] vs. bulk cytosol. Ion channels and transporters have been modeled on the basis of the most recent experimental data from human ventricular myocytes. Rapidly and slowly inactivating components of I(to) have been formulated to differentiate between endocardial and epicardial myocytes. Transmural gradients of Ca handling proteins and Na pump were also simulated. The model has been validated against a wide set of experimental data including action potential duration (APD) adaptation and restitution, frequency-dependent increase in Ca transient peak and [Na](i). Interestingly, Na accumulation at fast heart rate is a major determinant of APD shortening, via outward shifts in Na pump and Na-Ca exchange currents. We investigated the effects of blocking K currents on APD and repolarization reserve: I(Ks) block does not affect the former and slightly reduces the latter; I(K1) blockade modestly increases APD and more strongly reduces repolarization reserve; I(Kr) blockers significantly prolong APD, an effect exacerbated as pacing frequency is decreased, in good agreement with experimental results in human myocytes. We conclude that this model provides a useful framework to explore excitation-contraction coupling mechanisms and repolarization abnormalities at the single myocyte level.
The original paper reference is cited below:
A novel computational model of the human ventricular action potential and Ca transient, Eleonora Grandi, Francesco S. Pasqualini, Donald M. Bers, 2010, Journal of Molecular and Cellular Cardiology, volume 48, 112-121. PubMed ID: 19835882